MNXR132914: medium-chain acyl-CoA dehydrogenase

Reaction: decanoyl-CoA (MNXM1092836) + Ferricenium hexafluorophosphate (MNXM162427) = (2E)-decenoyl-CoA (MNXM1104631) + Ferrocenium hexafluorophosphate (MNXM162428)
Not balanced or not checked.
Compounds:
- decanoyl-CoA (MNXM1092836; chebi:61430), C31H50N7O17P3S, charge -4, SMILES CCCCCCCCCC(=O)SCCNC(=O)CCNC(=O)[C@H](O)C(C)(C)COP(=O)([O-])OP(=O)([O-])OC[C@H]1O[C@@H](N2C=NC3=C2N=CN=C3N)[C@H](O)[C@@H]1OP(=O)([O-])[O-]
- Ferricenium hexafluorophosphate (MNXM162427; sabiorkM:20753), C10H10Fe, charge 1, SMILES C1=C[CH-]C=C1.C1=C[CH-]C=C1.[Fe+3]
- (2E)-decenoyl-CoA (MNXM1104631; chebi:61406), C31H48N7O17P3S, charge -4, SMILES CCCCCCC/C=C/C(=O)SCCNC(=O)CCNC(=O)[C@H](O)C(C)(C)COP(=O)([O-])OP(=O)([O-])OC[C@H]1O[C@@H](N2C=NC3=C2N=CN=C3N)[C@H](O)[C@@H]1OP(=O)([O-])[O-]
- Ferrocenium hexafluorophosphate (MNXM162428; sabiorkM:20754)
EC numbers: 1.3.8.7 (medium-chain acyl-CoA dehydrogenase); 1.3.8.8 (long-chain-acyl-CoA dehydrogenase)

The same reaction in each source database:
- SABIO-RK 6738: Decanoyl-CoA + Ferricenium hexafluorophosphate = trans-Dec-2-enoyl-CoA + Ferrocenium hexafluorophosphate
